An enzyme class
Reactions measured:
- NADP+ + Coniferyl alcohol <-> H+ + NADPH + Coniferaldehyde
- H+ + NADPH + Cinnamaldehyde <-> NADP+ + Cinnamyl alcohol
- NADP+ + Sinapyl alcohol <-> H+ + NADPH + Sinapoyl aldehyde
- NADP+ + 4-Coumaryl alcohol <-> H+ + NADPH + 4-Hydroxycinnamyl aldehyde
- H+ + NADPH + 5-Hydroxyconiferaldehyde <-> NADP+ + 5-Hydroxyconiferyl alcohol
- H+ + NADPH + Caffeic aldehyde <-> NADP+ + Caffeyl alcohol
- NADP+ + Geraniol <-> H+ + NADPH + Geranial

EC 1.1.1.195, cinnamyl-alcohol dehydrogenase (SABIO-RK enzyme)
Other names: cinnamyl-alcohol:NADP+ oxidoreductase; cinnamyl alcohol dehydrogenase; CAD
Class: Oxidoreductases > Acting on the CH-OH group of donors > With NAD(+) or NADP(+) as acceptor